Reaction: all-trans-neurosporene + Acceptor + 2 H2O = a reduced two electron carrier + all-trans-zeta-carotene + O2
Not balanced or not checked.
Compounds:
- all-trans-neurosporene (MNXM1370532; chebi:16833), C40H58, charge 0, SMILES CC(C)=CCC/C(C)=C/C=C/C(C)=C/C=C/C(C)=C/C=C/C=C(C)/C=C/C=C(\C)CC/C=C(\C)CCC=C(C)C
- Acceptor (MNXM8975; keggC:C00028)
- H2O (WATER; mnx:WATER), H2O, charge 0, SMILES [H]O[H]
- a reduced two electron carrier (MNXM36; metacycM:Donor-H2), H4*, charge 0, SMILES [H][*]([H])([H])[H]
- all-trans-zeta-carotene (MNXM726184; chebi:28068), C40H60, charge 0, SMILES CC(C)=CCC/C(C)=C/CC/C(C)=C/C=C/C(C)=C/C=C/C=C(C)/C=C/C=C(\C)CC/C=C(\C)CCC=C(C)C
- O2 (MNXM735438; chebi:15379), O2, charge 0, SMILES O=O

The same reaction in each source database:
- ModelSEED: O2 + zeta-Carotene + Donor-H2 = 2 H2O + Neurosporene + Acceptor

Names: RXN-8022.d
EC numbers: 1.14.99.30 (Transferred entry: 1.3.5.6)
Source identifiers: ModelSEED rxn28383
MetaNetX MNXR178268
